# Alpha-ketoglutarate dehydrogenase
Organism: Homo sapiens
Source: UniProt family, family

Members (3):
1. DHTKD1, OGDH, OGDHL